Curated chemical-gene interactions, Comparative Toxicogenomics Database
Organism: Homo sapiens

Effects on cell and tissue processes:
- the compound inhibits the reaction [Eicosapentaenoic Acid promotes the reaction [Cisplatin results in increased cell death]], in Brain, Cell Line, Tumor (PMID 35395232)
- the compound inhibits the reaction [Cytochalasin B affects cellular calcium ion homeostasis], in Breast, Cell Line, Tumor (PMID 27640744)
- the compound inhibits the reaction [Hydrogen Peroxide promotes the reaction [[Cisplatin affects cellular calcium ion homeostasis] which results in increased abundance of Calcium]], in Brain, Cell Line, Tumor (PMID 35395232)
- the compound inhibits the reaction [Hydrogen Peroxide promotes the reaction [[Eicosapentaenoic Acid affects cellular calcium ion homeostasis] which results in increased abundance of Calcium]], in Brain, Cell Line, Tumor (PMID 35395232)
- the compound inhibits the reaction [Hydrogen Peroxide promotes the reaction [Eicosapentaenoic Acid promotes the reaction [[Cisplatin affects cellular calcium ion homeostasis] which results in increased abundance of Calcium]]], in Brain, Cell Line, Tumor (PMID 35395232)
- the compound inhibits the reaction [Eicosapentaenoic Acid promotes the reaction [Cisplatin results in decreased cellular metabolic process]], in Brain, Cell Line, Tumor (PMID 35395232)
- the compound inhibits the reaction [evodiamine results in decreased cellular metabolic process], in Stomach, Cell Line, Tumor (PMID 34808100)
- the compound inhibits the reaction [Eicosapentaenoic Acid promotes the reaction [Cisplatin affects cell volume homeostasis]], in Brain, Cell Line, Tumor (PMID 35395232)
- the compound affects import into cell, in Kidney Tubules, Proximal, Epithelial Cells, Cell Line, Transformed (PMID 39332791)
- [the compound affects import into cell] which results in decreased uptake of bismuth nitrate, in Kidney Tubules, Proximal, Epithelial Cells, Cell Line, Transformed (PMID 39332791)
- [the compound affects import into cell] which results in decreased uptake of bismuth tripotassium dicitrate, in Kidney Tubules, Proximal, Epithelial Cells, Cell Line, Transformed (PMID 39332791)
- [the compound affects response to bismuth] which affects import into cell, in Kidney Tubules, Proximal, Epithelial Cells, Cell Line, Transformed (PMID 39332791)
- [[the compound affects response to bismuth] which affects import into cell] which results in decreased uptake of bismuth nitrate, in Kidney Tubules, Proximal, Epithelial Cells, Cell Line, Transformed (PMID 39332791)
- [[the compound affects response to bismuth] which affects import into cell] which results in decreased uptake of bismuth tripotassium dicitrate, in Kidney Tubules, Proximal, Epithelial Cells, Cell Line, Transformed (PMID 39332791)
- the compound inhibits the reaction [Eicosapentaenoic Acid promotes the reaction [[Cisplatin affects reactive oxygen species metabolic process] which results in increased abundance of Reactive Oxygen Species]], in Brain, Cell Line, Tumor, Cytoplasm (PMID 35395232)
- the compound inhibits the reaction [Eicosapentaenoic Acid promotes the reaction [[Cisplatin affects reactive oxygen species metabolic process] which results in increased abundance of Reactive Oxygen Species]], in Brain, Cell Line, Tumor, Mitochondria (PMID 35395232)
- the compound inhibits the reaction [Eicosapentaenoic Acid promotes the reaction [Cisplatin affects regulation of mitochondrial membrane potential]], in Brain, Cell Line, Tumor, Mitochondria (PMID 35395232)
- the compound affects response to bismuth, in Kidney Tubules, Proximal, Epithelial Cells, Cell Line, Transformed (PMID 39332791)
- [the compound affects response to bismuth] which results in decreased uptake of bismuth nitrate, in Kidney Tubules, Proximal, Epithelial Cells, Cell Line, Transformed (PMID 39332791)
- [the compound affects response to bismuth] which results in decreased uptake of bismuth tripotassium dicitrate, in Kidney Tubules, Proximal, Epithelial Cells, Cell Line, Transformed (PMID 39332791)
- the compound results in decreased store-operated calcium channel activity, in Neural Stem Cells, Cell Line (PMID 35550413)

Compound: 2-aminoethyl diphenylborinate (MeSH C538758)
